Pathway: AMP biosynthesis via salvage pathway
Organism: Borrelia duttonii (strain Ly)

Class: Purine metabolism

Sub-pathway: AMP from ADP
Step 1 of 1: Adenylate kinase, gene adk (BDU_411), UniProt B5RLX5, EC 2.7.4.3
  AMP + ATP = 2 ADP [RHEA:12973]
  Location: Cytoplasm
  Function: Catalyzes the reversible transfer of the terminal phosphate group between ATP and AMP. Plays an important role in cellular energy homeostasis and in adenine nucleotide metabolism.
  Evidence for the pathway: by sequence model
